MNXR173383: 1-O-trans-Cinnamoyl-beta-D-glucopyranose:alcohol O-cinnamoyltransferase

Reaction: alpha-D-glucose (MNXM1105027) + Alkyl cinnamate (MNXM735269) = 1-O-(trans-cinnamoyl)-beta-D-glucose (MNXM1616) + Alcohol (MNXM730847)
Not balanced or not checked.
Compounds:
- alpha-D-glucose (MNXM1105027; chebi:17925), C6H12O6, charge 0, SMILES OC[C@H]1O[C@H](O)[C@H](O)[C@@H](O)[C@@H]1O
- Alkyl cinnamate (MNXM735269; keggC:C06357), C9H7O2*, charge 0, SMILES [*]OC(=O)/C=C/C1=CC=CC=C1
- 1-O-(trans-cinnamoyl)-beta-D-glucose (MNXM1616; chebi:16279), C15H18O7, charge 0, SMILES O=C(/C=C/C1=CC=CC=C1)O[C@@H]1O[C@H](CO)[C@@H](O)[C@H](O)[C@H]1O
- Alcohol (MNXM730847; seedM:cpd00057), HO*, charge 0, SMILES [*]O[H]
EC numbers: 2.3.1.152 (alcohol O-cinnamoyltransferase)

The same reaction in each source database:
- ModelSEED rxn15465 (1-O-trans-Cinnamoyl-beta-D-glucopyranose:alcohol O-cinnamoyltransferase; R04411): Alcohol + trans-Cinnamoyl beta-D-glucoside = Alkyl cinnamate + alpha-D-Glucose
